EC 4.1.1.80: 4-hydroxyphenylpyruvate decarboxylase (BRENDA)
Reaction: 4-hydroxyphenylpyruvate = 4-hydroxyphenylacetaldehyde + CO2
Class: Lyases > Carbon-carbon lyases > Carboxy-lyases
Synonyms: decarboxylase, 4-hydroxyphenylpyruvate, p-hydroxyphenylpyruvate decarboxylase
BRENDA pathways: (S)-reticuline biosynthesis; tyrosine metabolism
KEGG pathways: Biosynthesis of secondary metabolites; Isoquinoline alkaloid biosynthesis; Tyrosine metabolism
MetaCyc pathways: (S)-reticuline biosynthesis I; L-tyrosine degradation III

Protein:
- Berberis aristata, Berberis julianae, Berberis regeliana, Berberis stolonifera, Eschscholzia californica, Hyalosepalum caffrum, Thalictrum dipterocarpum, Thalictrum minus, Tinospora cordifolia [Rueffer 1987]
- produces large amounts of protoberberine alkaloids of the jatrorrhizine type; Berberis canadensis [Rueffer 1987]

Natural substrates and products:
- 4-hydroxyphenylpyruvate -> 4-hydroxyphenylacetaldehyde + CO2 (involved in tyrosine metabolism, precursor of tyrosine, early steps of isoquinoline alkaloid biosynthesis; product: phenylacetaldehydes furnish the benzylic moiety of the isoquinoline alkaloids in their biosynthesis, formation of the 1-benzylisoquinoline structure requires the condensation of p-hydroxyphenylacetaldehyde with dopamine to form norcoclaurine); Berberis stolonifera, Berberis canadensis [Rueffer 1987]

Substrates and products:
- 4-hydroxyphenylpyruvate -> 4-hydroxyphenylacetaldehyde + CO2; Berberis stolonifera, Berberis canadensis [Rueffer 1987]

KM:
- 0.67 mM for 4-hydroxyphenylpyruvate; Berberis stolonifera [Rueffer 1987]

Specific activity:
- values given as pkat/litre of suspension culture; Eschscholzia californica, Berberis regeliana, Thalictrum minus, Berberis julianae, Thalictrum dipterocarpum, Hyalosepalum caffrum, Tinospora cordifolia, Berberis aristata [Rueffer 1987]
- 0.001271 µmol/min/mg; Berberis stolonifera [Rueffer 1987]

Source tissue:
- callus; Berberis canadensis [Rueffer 1987]
- cell suspension culture; Eschscholzia californica, Berberis regeliana, Thalictrum minus, Berberis stolonifera, Berberis julianae, Thalictrum dipterocarpum, Hyalosepalum caffrum, Tinospora cordifolia, Berberis aristata [Rueffer 1987]

Molecular weight:
- 30000 Da (HPLC gel filtration); Berberis stolonifera [Rueffer 1987]

pH optimum:
- 6.5; Berberis stolonifera [Rueffer 1987]

Temperature optimum:
- 30 °C (assay at); Berberis stolonifera [Rueffer 1987]

Purification:
- 29fold partial purification; Berberis stolonifera [Rueffer 1987]

References:
[Rueffer 1987] Rueffer, M.; Zenk, M.H. Distant precursors of benzylisoquinoline alkaloids and their enzymatic formation (1987), Z. Naturforsch. C, 42, 319-332.